# PDL2 signalling
Organism: Homo sapiens
Source: CellChatDB v2

Ligand -> receptor pairs (+ joins subunits):
1. PDCD1LG2 -> PDCD1 (cell-cell contact; PMID 23954143)

Ligand-side genes: PDCD1LG2 (Programmed cell death 1 ligand 2)
Receptor genes: PDCD1 (Programmed cell death protein 1)